One subsystem of Yilmaz2016 - Genome scale metabolic model - Caenorhabditis elegans (iCEL1273) (BioModels MODEL1604210000), a genome-scale metabolic model of Caenorhabditis elegans: 2 reactions and 7 genes.

1. Monophenol,L-dopa:oxygen oxidoreductase
   Tyramine + O2 + Nicotinamide adenine dinucleotide - reduced + H+ → Dopamine + Nicotinamide adenine dinucleotide + H2O  (cytosol)
   Genes: tyr-1 or tyr-2 or tyr-3 or tyr-4 or tyr-5 or tyr-6

2. L-Tyrosine,tetrahydrobiopterin:oxygen oxidoreductase (3-hydroxylating) (4a-Hydroxytetrahydrobiopterin forming)
   L-Tyrosine + Tetrahydrobiopterin + O2 → 3,4-Dihydroxy-L-phenylalanine + Tetrahydrobiopterin-4a-carbinolamine  (cytosol)
   Genes: cat-2

Subsystem: Isoquinoline alkaloid biosynthesis